Organism: Mammalia
Source: CORUM 5.0

Subunits:
1. MAML3
2. NOTCH1
3. Rbpj

Complex: MAML3-RBP-Jkappa-Notch1 complex